Class: transporter

Members:
Probable sodium-coupled neutral amino acid transporter 6: SLC38A6 (solute carrier family 38 member 6)
Putative sodium-coupled neutral amino acid transporter 7: SLC38A7 (solute carrier family 38 member 7)
Putative sodium-coupled neutral amino acid transporter 8: SLC38A8 (solute carrier family 38 member 8)
Putative sodium-coupled neutral amino acid transporter 9: SLC38A9 (solute carrier family 38 member 9)
Putative sodium-coupled neutral amino acid transporter 10: SLC38A10 (solute carrier family 38 member 10)
Putative sodium-coupled neutral amino acid transporter 11: SLC38A11 (solute carrier family 38 member 11)

Target family: Orphan SLC38 transporters